YtcD regulon
Paenibacillus sp. JDR-2, RegPrecise 3

Regulator family: HxlR
Regulator locus tag: Pjdr2_0323
Regulog: YtcD - Bacillales
Regulator type: Transcription factor
Regulation mode: activator
Size: 3 genes in 2 operons
Method: comparative genomics reconstruction; positions are relative to the first gene's start codon

Regulated operons:
- ytbD-ytbE. Site: AATAGTGCGTACTAGT at -92 (score 5.1). Genes: ytbD (Pjdr2_0322): Putative transporter, MFS family; ytbE (Pjdr2_0321): Putative aldo/keto reductase.
- ytcD. Site: ACTAGTACGCACTATT at -82 (score 5.1). Genes: ytcD (Pjdr2_0323): Transcriptional regulator, HxlR family.
